ADGRL1
Organism: Homo sapiens
Protein name: Adhesion G protein-coupled receptor L1

Receptors in cell-cell communication lists:
NRXN1 (Neurexin-1): listed by ConnectomeDB2025; most lists have ligand and receptor the other way round; inferred from the human pair; PMID 22262843
NRXN2 (Neurexin-2): listed by ConnectomeDB2025; most lists have ligand and receptor the other way round; inferred from the human pair; PMID 22262843
NRXN3 (Neurexin-3): listed by ConnectomeDB2025; most lists have ligand and receptor the other way round; inferred from the human pair; PMID 22262843
TENM2 (Teneurin-2): listed by ConnectomeDB2025; most lists have ligand and receptor the other way round; inferred from the human pair; PMID 21724987
TENM4 (Teneurin-4): listed by ConnectomeDB2025; most lists have ligand and receptor the other way round; inferred from the human pair; PMID 24273166